Stearoylcardiolipin (B. subtilis) (cpd15793) in ModelSEED biochemistry

formula C81H156O17P2, charge -2, mass 1462.0

Formed in:
- 2 Phosphatidylglycerol dioctadecanoyl <=> Glycerol + Stearoylcardiolipin (B. subtilis) (rxn10336)
Consumed in:
- 0.01816 phosphatidylethanolamine ditetradecanoyl + 0.07327 phosphatidylethanolamine dihexadecanoyl + 0.02483 phosphatidylethanolamine dioctadecanoyl + 0.005699 Phosphatidylglycerol ditetradecanoyl + 0.02308 Phosphatidylglycerol dihexadecanoyl + 0.007846 Phosphatidylglycerol dioctadecanoyl + 0.05369 Diisoheptadecanoylphosphatidylethanolamine + 0.1262 Dianteisoheptadecanoylphosphatidylethanolamine + 0.008684 Diisotetradecanoylphosphatidylethanolamine + 0.1459 Diisopentadecanoylphosphatidylethanolamine + 0.2473 Dianteisopentadecanoylphosphatidylethanolamine + 0.0341 Diisohexadecanoylphosphatidylethanolamine + 0.008709 Triglucosyl-1,2 dipalmitoylglycerol + 0.002095 Triglucosyl-1,2 dimyristoylglycerol + 0.003029 Triglucosyl-1,2 distearoylglycerol + 0.006468 Triglucosyl-1,2 diisoheptadecanoylglycerol + 0.0152 Triglucosyl-1,2 dianteisoheptadecanoylglycerol + 0.001002 Triglucosyl-1,2 diisotetradecanoylglycerol + 0.0171 Triglucosyl-1,2 diisopentadecanoylglycerol + 0.02897 Triglucosyl-1,2 dianteisopentadecanoylglycerol + 0.004053 Triglucosyl-1,2 diisohexadecanoylglycerol + 0.01694 Diisoheptadecanoylphosphatidylglycerol + 0.03982 Dianteisoheptadecanoylphosphatidylglycerol + 0.002726 Diisotetradecanoylphosphatidylglycerol + 0.04589 Diisopentadecanoylphosphatidylglycerol + 0.07776 Dianteisopentadecanoylphosphatidylglycerol + 0.01074 Diisohexadecanoylphosphatidylglycerol + 0.01447 Diglucosyl-1,2 dipalmitoylglycerol + 0.003517 Diglucosyl-1,2 dimyristoylglycerol + 0.004989 Diglucosyl-1,2 distearoylglycerol + 0.0107 Diglucosyl-1,2 diisoheptadecanoylglycerol + 0.02515 Diglucosyl-1,2 dianteisoheptadecanoylglycerol + 0.001682 Diglucosyl-1,2 diisotetradecanoylglycerol + 0.02855 Diglucosyl-1,2 diisopentadecanoylglycerol + 0.04838 Diglucosyl-1,2 dianteisopentadecanoylglycerol + 0.006735 Diglucosyl-1,2 diisohexadecanoylglycerol + 0.01119 Monoglucosyl-1,2 dipalmitoylglycerol + 0.00276 Monoglucosyl-1,2 dimyristoylglycerol + 0.003807 Monoglucosyl-1,2 distearoylglycerol + 0.008216 Monoglucosyl-1,2 diisoheptadecanoylglycerol + 0.01931 Monoglucosyl-1,2 dianteisoheptadecanoylglycerol + 0.00132 Monoglucosyl-1,2 diisotetradecanoylglycerol + 0.02224 Monoglucosyl-1,2 diisopentadecanoylglycerol + 0.03768 Monoglucosyl-1,2 dianteisopentadecanoylglycerol + 0.005208 Monoglucosyl-1,2 diisohexadecanoylglycerol + 0.002845 Palmitoyllysylphophatidylglycerol + 0.0006934 Myristoyllysylphophatidylglycerol + 0.0009777 Stearoyllysylphophatidylglycerol + 0.0021 Isoheptadecanoyllysylphophatidylglycerol + 0.004935 Anteisoheptadecanoyllysylphophatidylglycerol + 0.0003316 Isotetradecanoyllysylphophatidylglycerol + 0.005621 Isopentadecanoyllysylphophatidylglycerol + 0.009523 Anteisopentadecanoyllysylphophatidylglycerol + 0.001324 Isohexadecanoyllysylphophatidylglycerol + 0.0005977 Palmitoylcardiolipin (B. subtilis) + 0.0001484 Myristoylcardiolipin (B. subtilis) + 0.0002022 Stearoylcardiolipin (B. subtilis) + 0.0004375 Isoheptadecanoylcardiolipin (B. subtilis) + 0.001028 Anteisoheptadecanoylcardiolipin (B. subtilis) + 0.001192 Isopentadecanoylcardiolipin (B. subtilis) + 0.002019 Anteisopentadecanoylcardiolipin (B. subtilis) + 0.0002781 Isohexadecanoylcardiolipin (B. subtilis) <=> Lipid composition of B. subtilis (rxn10201)
- 6.06e-05 phosphatidylethanolamine ditetradecanoyl + 5.57e-05 phosphatidylethanolamine dihexadecanoyl + 5.15e-05 phosphatidylethanolamine dioctadecanoyl + 5.78e-05 Phosphatidylglycerol ditetradecanoyl + 5.33e-05 Phosphatidylglycerol dihexadecanoyl + 4.95e-05 Phosphatidylglycerol dioctadecanoyl + 5.35e-05 Diisoheptadecanoylphosphatidylethanolamine + 5.35e-05 Dianteisoheptadecanoylphosphatidylethanolamine + 6.06e-05 Diisotetradecanoylphosphatidylethanolamine + 5.8e-05 Diisopentadecanoylphosphatidylethanolamine + 5.8e-05 Dianteisopentadecanoylphosphatidylethanolamine + 5.57e-05 Diisohexadecanoylphosphatidylethanolamine + 5.14e-05 Diisoheptadecanoylphosphatidylglycerol + 5.14e-05 Dianteisoheptadecanoylphosphatidylglycerol + 5.78e-05 Diisotetradecanoylphosphatidylglycerol + 5.55e-05 Diisopentadecanoylphosphatidylglycerol + 5.55e-05 Dianteisopentadecanoylphosphatidylglycerol + 5.33e-05 Diisohexadecanoylphosphatidylglycerol + 2.85e-05 Palmitoylcardiolipin (B. subtilis) + 3.11e-05 Myristoylcardiolipin (B. subtilis) + 2.63e-05 Stearoylcardiolipin (B. subtilis) + 2.74e-05 Isoheptadecanoylcardiolipin (B. subtilis) + 2.74e-05 Anteisoheptadecanoylcardiolipin (B. subtilis) + 2.97e-05 Isopentadecanoylcardiolipin (B. subtilis) + 2.97e-05 Anteisopentadecanoylcardiolipin (B. subtilis) + 2.85e-05 Isohexadecanoylcardiolipin (B. subtilis) <=> Generic lipid content (rxn11921)
- 0.0002469 Palmitoylcardiolipin (B. subtilis) + 0.0002693 Myristoylcardiolipin (B. subtilis) + 0.000228 Stearoylcardiolipin (B. subtilis) <=> Unbranched cardiolipin (rxn12462)
- 0.0115188 Phosphatidylglycerol ditetradecanoyl + 0.0466491 Phosphatidylglycerol dihexadecanoyl + 0.0158583 Phosphatidylglycerol dioctadecanoyl + 0.0176025 Triglucosyl-1,2 dipalmitoylglycerol + 0.00423439 Triglucosyl-1,2 dimyristoylglycerol + 0.00612218 Triglucosyl-1,2 distearoylglycerol + 0.0130731 Triglucosyl-1,2 diisoheptadecanoylglycerol + 0.0307221 Triglucosyl-1,2 dianteisoheptadecanoylglycerol + 0.00202523 Triglucosyl-1,2 diisotetradecanoylglycerol + 0.0345623 Triglucosyl-1,2 diisopentadecanoylglycerol + 0.0585539 Triglucosyl-1,2 dianteisopentadecanoylglycerol + 0.00819188 Triglucosyl-1,2 diisohexadecanoylglycerol + 0.0342389 Diisoheptadecanoylphosphatidylglycerol + 0.0804838 Dianteisoheptadecanoylphosphatidylglycerol + 0.00550976 Diisotetradecanoylphosphatidylglycerol + 0.0927524 Diisopentadecanoylphosphatidylglycerol + 0.157168 Dianteisopentadecanoylphosphatidylglycerol + 0.0217076 Diisohexadecanoylphosphatidylglycerol + 0.0292466 Diglucosyl-1,2 dipalmitoylglycerol + 0.00710852 Diglucosyl-1,2 dimyristoylglycerol + 0.0100837 Diglucosyl-1,2 distearoylglycerol + 0.0216267 Diglucosyl-1,2 diisoheptadecanoylglycerol + 0.0508329 Diglucosyl-1,2 dianteisoheptadecanoylglycerol + 0.00339964 Diglucosyl-1,2 diisotetradecanoylglycerol + 0.057705 Diglucosyl-1,2 diisopentadecanoylglycerol + 0.0977851 Diglucosyl-1,2 dianteisopentadecanoylglycerol + 0.0136127 Diglucosyl-1,2 diisohexadecanoylglycerol + 0.0226171 Monoglucosyl-1,2 dipalmitoylglycerol + 0.00557848 Monoglucosyl-1,2 dimyristoylglycerol + 0.00769467 Monoglucosyl-1,2 distearoylglycerol + 0.0166061 Monoglucosyl-1,2 diisoheptadecanoylglycerol + 0.0390292 Monoglucosyl-1,2 dianteisoheptadecanoylglycerol + 0.00266797 Monoglucosyl-1,2 diisotetradecanoylglycerol + 0.0449513 Monoglucosyl-1,2 diisopentadecanoylglycerol + 0.0761584 Monoglucosyl-1,2 dianteisopentadecanoylglycerol + 0.0105264 Monoglucosyl-1,2 diisohexadecanoylglycerol + 0.00575028 Palmitoyllysylphophatidylglycerol + 0.00140149 Myristoyllysylphophatidylglycerol + 0.00197612 Stearoyllysylphophatidylglycerol + 0.0042445 Isoheptadecanoyllysylphophatidylglycerol + 0.00997457 Anteisoheptadecanoyllysylphophatidylglycerol + 0.000670226 Isotetradecanoyllysylphophatidylglycerol + 0.0113611 Isopentadecanoyllysylphophatidylglycerol + 0.0192478 Anteisopentadecanoyllysylphophatidylglycerol + 0.00267606 Isohexadecanoyllysylphophatidylglycerol + 0.00120806 Palmitoylcardiolipin (B. subtilis) + 0.000299945 Myristoylcardiolipin (B. subtilis) + 0.000408685 Stearoylcardiolipin (B. subtilis) + 0.00088427 Isoheptadecanoylcardiolipin (B. subtilis) + 0.00207778 Anteisoheptadecanoylcardiolipin (B. subtilis) + 0.00240926 Isopentadecanoylcardiolipin (B. subtilis) + 0.00408078 Anteisopentadecanoylcardiolipin (B. subtilis) + 0.000562093 Isohexadecanoylcardiolipin (B. subtilis) <=> Lipid composition of B. subtilis (rxn13568)